Pathway: 1-deoxy-D-xylulose 5-phosphate biosynthesis
Organism: Gloeothece citriformis (strain PCC 7424) (Cyanothece sp. (strain PCC 7424))

Class: Metabolic intermediate biosynthesis

Sub-pathway: 1-deoxy-D-xylulose 5-phosphate from D-glyceraldehyde 3-phosphate and pyruvate
Step 1 of 1: 1-deoxy-D-xylulose-5-phosphate synthase, gene dxs (PCC7424_4569), UniProt B7KAF7, EC 2.2.1.7
  D-glyceraldehyde 3-phosphate + pyruvate + H(+) = 1-deoxy-D-xylulose 5-phosphate + CO2 [RHEA:12605]
  Cofactors: Mg(2+), thiamine diphosphate
  Function: Catalyzes the acyloin condensation reaction between C atoms 2 and 3 of pyruvate and glyceraldehyde 3-phosphate to yield 1-deoxy-D-xylulose-5-phosphate (DXP).
  Evidence for the pathway: by sequence model
